Type: protein
Organism: Homo sapiens

Targets:
[this protein] up-regulates Synaptic_plasticity (phenotype) (indirect). PMID 17584923
[this protein] up-regulates VLDLR by binding. PMID 11278667

Regulator: RELN
Identifier: P78509
Protein name: Reelin